Drug: Oxymorphone (INN)
KEGG drug D08323

Properties:
* Formula: C17H19NO4
* Exact mass: 301.1314
* Mol weight: 301.34

Efficacy:
* Analgesic (narcotic), Opioid receptor agonist

Targets:
* OPRM1

Pathways of the targets:
* Neuroactive ligand-receptor interaction (hsa04080)

Class:
* Neuropsychiatric agent
* DG01564  Opioid receptor agonist
* DG01563  mu-Opioid receptor agonist
* Analgesic
* DG01984  Opioid analgesics

Classification:
* Anatomical Therapeutic Chemical (ATC) classification > N NERVOUS SYSTEM > N02 ANALGESICS > N02A OPIOIDS > N02AA Natural opium alkaloids > N02AA11 Oxymorphone
* Drug groups > Neuropsychiatric agent > DG01564  Opioid receptor agonist > DG01563  mu-Opioid receptor agonist > DG01343  Oxymorphone
* Drug groups > Analgesic > DG01984  Opioid analgesics > DG01343  Oxymorphone
* Target-based classification of drugs > G Protein-coupled receptors > Rhodopsin family > Opioid > OPRM1
* Narcotics and psychotropics in Japan [br08308.html] > Narcotics by Control Act Article 2 Table 1 (76 substances)

Comment:
* Same as: C08019
* ATC code: N02AA11
* Chemical structure group: DG01343
* Product (DG01343): D00844<US>

Cross-references:
* CAS: 76-41-5
* PubChem: 96025010
* ChEBI: 7865
* LigandBox: D08323
* J-GLOBAL: J4.174B
